histidinol-phosphatase
EC 3.1.3.15
Class: Hydrolases > Acting on ester bonds > Phosphoric-monoester hydrolases
Systematic name: L-histidinol-phosphate phosphohydrolase
Also called: histidinol phosphate phosphatase; L-histidinol phosphate phosphatase; histidinolphosphate phosphatase; HPpase; histidinolphosphatase

Reaction:
* L-histidinol phosphate + H2O = L-histidinol + phosphate

Reactions in KEGG:
* L-Histidinol phosphate + H2O <=> L-Histidinol + Orthophosphate (R03013)

Substrates:
* L-histidinol phosphate; H2O

Products:
* L-histidinol; phosphate

Pathways:
* Histidine metabolism (map00340)
* Metabolic pathways (map01100)
* Biosynthesis of secondary metabolites (map01110)

Orthologs:
* histidinol-phosphatase (hisN, K05602)
* histidinol-phosphatase (K28842)
* imidazoleglycerol-phosphate dehydratase / histidinol-phosphatase (hisB, K01089): E. coli hisB
* histidinol-phosphatase (PHP family) (hisK, hisJ, K04486): budding yeast HIS2
* inositol-phosphate phosphatase / L-galactose 1-phosphate phosphatase / histidinol-phosphatase (IMPL2, K18649): Arabidopsis IMPL2

History:
* EC 3.1.3.15 created 1961

References:
* AMES BN. The biosynthesis of histidine; L-histidinol phosphate phosphatase. J Biol Chem 226:583-93 (1957) PMID:13438843
